Organisms with evidence: Bos taurus, Cavia porcellus, Homo sapiens, Macaca fuscata, Macaca mulatta, Rattus norvegicus
Source: MetaCyc
The source copy stores no step order; order and directions below are inferred from shared metabolites.

Steps:
1. L-phenylalanine + H+ => 2-phenylethylamine + CO2 (EC 4.1.1.28, 4.1.1.53)
   enzyme: phenylalanine decarboxylase [Solanum lycopersicum], encoded by AADC2 (Q1KSC4)
   enzyme: aromatic amino acid decarboxylase [Solanum lycopersicum], encoded by AADC1A (Q1KSC6), AADC1B (Q1KSC5)
   enzyme: L-phenylalanine decarboxylase [Rattus norvegicus], encoded by Ddc (P14173)
2. 2-phenylethylamine + oxygen + H2O => phenylacetaldehyde + ammonium + hydrogen peroxide (EC 1.4.3.21, 1.4.3.4)
   enzyme: phenylethylamine oxidase [Homo sapiens], encoded by MAOB (P27338); cofactors: FAD
3. phenylacetaldehyde + H2O + NAD+ <=> phenylacetate + NADH + 2 H+ (EC 1.2.1.39)
   enzyme: phenylacetaldehyde dehydrogenase [Homo sapiens], encoded by ALDH2 (P05091)
   enzyme: phenylacetaldehyde dehydrogenase [Pseudomonas fluorescens], encoded by styD (O06837)
   enzyme: phenylacetaldehyde dehydrogenase, encoded by peaE (B1N7H3)
   enzyme: phenylacetaldehyde dehydrogenase [Escherichia coli], encoded by feaB (b1385); inhibited by phenylacetaldehyde; located in cytosol
   enzyme: phenylacetaldehyde dehydrogenase [Homo sapiens], encoded by ALDH3A2 (P51648); located in peroxisomal membrane, endoplasmic reticulum
   enzyme: phenylacetaldehyde dehydrogenase [Antirrhinum majus], encoded by BALDH
4. phenylacetate + ATP + coenzyme A => phenylacetyl-CoA + AMP + diphosphate (EC 6.2.1.30)
   enzyme: phenylacetate-CoA ligase [Azoarcus evansii], encoded by paaK (Q9L9C1); activated by Mg2+ (allosteric); inhibited by Ni2+, Cu2+, Zn2+, fluoride
   enzyme: phenylacetyl-CoA ligase [Penicillium chrysogenum], encoded by phl (O74725)
5. phenylacetyl-CoA + glycine => H+ + phenylacetylglycine + coenzyme A (EC 2.3.1.192)
   enzyme: phenylacetyl-coenzyme A:glycine N-acyltransferase, gene not recorded; activated by K+, Rb+, Li+, Cs+, ammonium, Na+; inhibited by benzoyl-CoA, 5,5'-dithio-bis-2-nitrobenzoate, Mg2+, p-chloromercuribenzoate, butanoyl-CoA, Ni2+, Zn2+
   enzyme: phenylacetyl-coenzyme A:glycine N-acyltransferase [Bos taurus], encoded by GAT
6. L-glutamine + phenylacetyl-CoA => H+ + α-N-phenylacetyl-L-glutamine + coenzyme A (EC 2.3.1.14)
   enzyme: glutamine N-phenylacetyltransferase, gene not recorded
   follows step 4
7. L-phenylalanine + 2-oxoglutarate <=> 3-phenyl-2-oxopropanoate + L-glutamate (EC 2.6.1.1, 2.6.1.57, 2.6.1.27)
   enzyme: glutamate:phenylalanine aminotransferase [Cucumis melo], encoded by ArAT1 (D7F4K3)
   enzyme: phenylalanine transaminase [Escherichia coli], encoded by ilvE (b3770); located in cytosol
   enzyme: phenylalanine transaminase [Escherichia coli], encoded by aspC (b0928); cofactors: pyridoxal 5'-phosphate; inhibited by maleate (competitive), 2-methylaspartate (allosteric); located in cytosol
   enzyme: L-phenylalanine:2-oxoglutarate aminotransferase [Arabidopsis thaliana], encoded by TAA1 (At1g70560); located in cytoplasm
   enzyme: L-phenylalanine aminotransferase [Rattus norvegicus], encoded by Got2 (P00507)
   enzyme: L-phenylalanine:2-oxoglutarate aminotransferase [Saccharomyces cerevisiae], encoded by ARO8 (YGL202W); cofactors: pyridoxal 5'-phosphate
   enzyme: glutamate:phenylpyruvate aminotransferase, gene not recorded (protein aromatic amino acid transaminase)
   enzyme: phenylalanine aminotransferase [Escherichia coli], encoded by tyrB (b4054); cofactors: pyridoxal 5'-phosphate; inhibited by 3-methyl-2-oxobutanoate, L-tyrosine, L-leucine; located in cytosol
   enzyme: phenylalanine transaminase [Petunia x hybrida], encoded by PPY-AT
   enzyme: phenylalanine transaminase [Bacillus subtilis], encoded by hisC, aroJ
8. 3-phenyl-2-oxopropanoate + oxygen => (2-hydroxyphenyl)acetate + CO2 (EC 1.13.11.27)
   enzyme: phenylpyruvate dioxygenase [Homo sapiens], encoded by HPD (P32754)
9. 3-phenyl-2-oxopropanoate + NADH + H+ => (R)-3-(phenyl)lactate + NAD+ (EC 1.1.1.110)
   enzyme: 3-phenyl-2-oxopropanoate reductase [Clostridium sporogenes], encoded by fldH (IYC_08803)
   follows step 7

Genes (26): AADC2, AADC1A, AADC1B, Ddc, MAOB, ALDH2, styD, feaB, ALDH3A2, peaE, BALDH, paaK, phl, GAT, ArAT1, ilvE, aspC, TAA1, Got2, ARO8, tyrB, PPY-AT, hisC, aroJ, HPD, fldH

This is the pathway L-phenylalanine degradation IV (mammalian, via side chain)

Identifier: PWY-6318
Pathway class: L-phenylalanine Degradation
Expected taxonomic range: Metazoa
Key reactions: 2-oxo-3-phenylpropanoate dioxygenase; phenylalanine transaminase; phenylethylamine oxidase; aromatic amino acid decarboxylase
References: PMID 6830619, 11797065, 15228583, 12771361, 2193105, 6131938, 1997791, 1956990, 11134050, 8509373, 10077654, 8605195, 9784915, 17467347, 13491597, 16298866, 457678, 5914747, 15230339, 15569272, 6857245, 16640556, 518681, 19035562, 12616642, 9664233, 10434065, 15149604, 1727423, 931988, 18566668, 4748552, 6181210, 1729407

Summary:
General Background

L-phenylalanine is an essential amino acid in humans and must be obtained in the diet. The major pathway of mammalian L-phenylalanine degradation is via hydroxylation to L-tyrosine in the liver, followed by complete oxidation of L-tyrosine (see pathway L-phenylalanine degradation I (aerobic) and associated pathway link). However, a minor pathway of L-phenylalanine side chain degradation by transamination or decarboxylation also occurs (this pathway). Metabolites formed in this alternative pathway include 2-oxo-3-phenylpropanoate, phenyllactate, phenylacetate, 2-hydroxyphenylacetate (o-hydroxyphenylacetate), 2-phenylethylamine and α-N-phenylacetyl-L-glutamine or phenylacetylglycine, which can be identified in urine. In individuals with hyperphenylalaninemia, such as phenylketonuria patients, these minor metabolites are increased in urine (in [PMID 18566668, 15149604, 12771361, 17467347] and [PMID 10077654]).

About This Pathway

The enzyme involved in transamination of L-phenylalanine to 2-oxo-3-phenylpropanoate was hypothesized to be mitochondrial aspartate aminotransferase (EC 2.6.1.1). This was supported by later work that showed a narrow substrate specificity for human tyrosine aminotransfrase (EC 2.6.1.5), making this enzyme an unlikely candidate [PMID 16640556]. 2-oxo-3-phenylpropanoate may be oxidized to 2-hydroxyphenylacetate, or reduced to phenyllactate. Note that pathway diagrams in the literature also suggest that 2-oxo-3-phenylpropanoate can be metabolized to phenylacetate (in [PMID 18566668] and in [PMID 10077654]) (not shown) although the reaction, or route, was not given. A microbial route for this conversion is shown in L-phenylalanine degradation II (anaerobic).

The enzyme involved in the decarboxylation of L-phenylalanine is aromatic L-amino acid decarboxylase (in [PMID 1729407]). The decarboxylation product 2-phenylethylamine (β-phenylethylamine) is a trace amine in the mammalian central nervous system and is hypothesized to function as a neuromodulator, enhancing dopaminergic transmission. It is metabolized by mitochondrial monoamine oxidase B to phenylacetaldehyde. This compound is dehydrogenated to phenylacetate by mitochondrial aldehyde dehydrogenase (EC 1.2.1.3) and possibly also by aldehyde oxidase (EC 1.2.3.1) and xanthine oxidase (1.2.3.2). phenylacetate may subsequently be activated and conjugated to amino acids (see below) [PMID 11134050, 15230339, 15569272, 8605195, 6181210, 11797065, 2193105, 4748552] and reviewed in [PMID 15228583].

An enzymatic activity in extracts from human and bovine liver mitochondria that catalyzed the activation of phenylacetate to its coenzyme A derivative was characterized early [PMID 13491597]. It is now known that many endogenous and xenobiotic substrates are metabolized in liver and kidney mitochondria via the formation of acyl-CoA derivatives in reactions catalyzed by ATP-dependent acid-CoA ligases (AMP-forming) (EC 6.2.1.1 through EC 6.2.1.3) (note that EC 6.2.1.30 is a microbial enzyme). The mitochondrial medium-chain CoA ligase EC 6.2.1.2 is associated with metabolism via amino acid conjugates (reviewed in [PMID 9784915] and [PMID 19035562]) and is a candidate enzyme for this pathway. Different forms of this enzyme have been purified and characterized from human and bovine sources, although species differences may exist as to which ligases function in a given reaction (in [PMID 12616642]). Two of these enzymes from human liver mitochondria, HXM-A and HXM-B, have been purified and characterized and were shown in vitro to have phenylacetate-CoA ligase activity, although highest activity was found with benzoate and hexanoate, respectively [PMID 10434065, 12616642].

Amino acid conjugation of phenylacetyl-CoA with L-glutamine or glycine is catalyzed by mitochondrial arylacetyl acyl-CoA:amino acid N-acyltransferase of liver and kidney. The α-N-phenylacetyl-L-glutamine conjugate has been shown to occur in humans and monkeys, whose enzyme is L-glutamine-specific. In other mammals the phenylacetylglycine conjugate is predominantly formed ( [PMID 13491597, 457678, 931988] in [PMID 9664233], in [PMID 1956990] and in [PMID 6857245]).

Although not shown here, it should also be noted that 2-hydroxyphenylacetate may also be formed from the biogenic amine o-tyramine and has been identified in aqueous humor of the human eye [PMID 1727423]. o-tyramine is formed by decarboxylation of 2-hydroxyphenylalanine, which is formed from L-phenylalanine by oxygen radicals under conditions of oxidative stress [PMID 16298866, 8509373]. Normal L-tyrosine (p-tyrosine) can be similarly decarboxylated to tyramine which is found in tissues and urine [PMID 1997791, 6131938, 5914747] and further oxidative metabolism of tyramine has also been shown [PMID 6830619, 518681] and reviewed in [PMID 15228583].
